Type: protein
Organism: Homo sapiens

Targets:
- [this protein] down-regulates ERK1/2 (protein family) (indirect). PMID 11702783
- [this protein] down-regulates Gbeta (protein family) (indirect). PMID 11702783
- [this protein] down-regulates MAPK1 (indirect). PMID 11702783
- [this protein] down-regulates MAPK3 (indirect). PMID 11702783

Regulator: PEA15
Identifier: Q15121
Protein name: Astrocytic phosphoprotein PEA-15